Disease: Hyperlipoproteinemia, type III
KEGG disease H00156
Also called: Dysbetalipoproteinemia
Category: Inherited metabolic disorder

Hyperlipoproteinemia type III is an autosomal recessive disorder characterized by the accumulation of intermediate-density lipoprotein due to mutation of apolipoprotein E.

Genes
- APOE (apolipoprotein E)

Pathways
- Cholesterol metabolism (hsa04979)

Drugs
- Fenofibric acid

Parent group
- Hyperlipidemia

Classification
- Human diseases in ICD-11 classification > 05 Endocrine, nutritional or metabolic diseases > Metabolic disorders > Disorders of lipoprotein metabolism or certain specified lipidaemias > 5C80  Hyperlipoproteinaemia

Cross-references
- ICD-11: 5C80.2
- MeSH: D006952
- OMIM: 617347

References
- Karube M et al. Lipoprotein glomerulopathy-like disease in a patient with type III hyperlipoproteinemia due to apolipoprotein E2 (Arg158 Cys)/3 heterozygosity. Clin Exp Nephrol 11:174-9 (2007) PMID:17593519 [APOE]
- Smelt AH and de Beer F. Apolipoprotein E and familial dysbetalipoproteinemia: clinical, biochemical, and genetic aspects. Semin Vasc Med 4:249-57 (2004) doi:10.1055/s-2004-861492
